Tdp2 (MGI:MGI:1860486)
GO-CAM causal activity model. Organism: Mus musculus.

Annotated activities:
- Tdp2 has endonuclease activity [PMID 11478795]
- Tdp2 has phosphoric diester hydrolase activity [PMID 11478795]